Enzyme: ethanolamine ammonia-lyase
EC 4.3.1.7
Class: Lyases > Carbon-nitrogen lyases > Ammonia-lyases
Systematic name: ethanolamine ammonia-lyase (acetaldehyde-forming)
Also called: ethanolamine deaminase

Reaction:
ethanolamine = acetaldehyde + NH3

Reactions in KEGG:
alpha-Amino acid <=> 2,3-Ene acid + Ammonia (R06132)
Ethanolamine <=> Acetaldehyde + Ammonia (R00749)

Substrates:
ethanolamine

Products:
acetaldehyde; NH3

Pathways:
Glycerophospholipid metabolism (map00564)
Metabolic pathways (map01100)

Comment:
A cobalamin protein.

Orthologs:
ethanolamine ammonia-lyase small subunit (eutC, K03736): E. coli eutC
ethanolamine ammonia-lyase large subunit (eutB, K03735): E. coli eutB

History:
EC 4.3.1.7 created 1972

References:
Bradbeer C. The clostridial fermentations of choline and ethanolamine. 1. Preparation and properties of cell-free extracts. J Biol Chem 240:4669-74 (1965) PMID:5846987
Bradbeer C. The clostridial fermentations of choline and ethanolamine. II. Requirement for a cobamide coenzyme by an ethanolamine deaminase. J Biol Chem 240:4675-81 (1965) PMID:5846988
Kaplan BH and Stadtman ER. Ethanolamine deaminase, a cobamide coenzyme-dependent enzyme. I. Purification, assay, and properties of the enzyme. J Biol Chem 243:1787-93 (1968) PMID:4297225
